MIBiG BGC0002204: flavichalasine F, flavichalasine G, aspochalasin C, aspochalasin E and 3 more

Organism: Aspergillus flavipes (NCBI taxon 41900)
Biosynthetic class: PKS; NRPS, Type I
Locus: MT586757.1. Evidence linking the locus to the compound: Knock-out studies
Annotation: completeness unknown, quality questionable.

Compounds
- flavichalasine F: SMILES CO[C@@H]1CC(=O)[C@@]23C(=O)N[C@@H](CC(C)C)[C@@H]2[C@H](C)C(C)=C[C@@H]3/C=C(\C)CC[C@@H](O)[C@H]1O; database ids npatlas:NPA032854
- flavichalasine G: SMILES CC1=C[C@@H]2/C=C(\C)CC[C@@H](O)[C@@H](O)CCC(=O)[C@]23C(=O)N[C@@H](CC(C)C)[C@@H]3[C@@H]1C; database ids npatlas:NPA032855
- aspochalasin C: SMILES C[C@H]1[C@H]2[C@@H](NC(=O)[C@@]23[C@@H](/C=C(/CC[C@@H]([C@H](/C=C/C3=O)O)O)\C)C=C1C)CC(C)C; database ids chemspider:57262189, pubchem:20839478
- aspochalasin E: SMILES CC1=CC2/C=C(\C)CCC(O)C(O)C(O)CC(=O)C23C(=O)NC(CC(C)C)C3C1C; database ids npatlas:NPA032786, pubchem:44575566
- aspochalasin M: SMILES C[C@H]1[C@H]2[C@@H](NC(=O)[C@@]23[C@@H](/C=C(\CCC(=O)[C@H](CCC3=O)O)/C)C=C1C)CC(C)C; database ids npatlas:NPA016352
- TMC-169: SMILES C[C@H]1[C@H]2[C@@H](NC(=O)[C@@]23[C@@H](/C=C(\CCCC(/C=C\C3=O)O)/C)C=C1C)CC(C)C; database ids npatlas:NPA003204
- aspergillin PZ: SMILES C[C@@H]1[C@@H]2[C@H](NC(=O)[C@]23[C@@H](C=C1C)[C@H]4[C@@H](CC3=O)[C@@H]5[C@H](CC[C@]4(O5)C)O)CC(C)C; database ids npatlas:NPA008939

Assembly line
Module Unk01 on ffsA (NRPS type1): adenylation selecting leucine [Structure-based inference [PMID 32913332]]

Genes, in cluster order
- ffsC (QOG08941.1): FfsC. predicted role: biosynthetic, additional; domain order PKS_ER; EC 1.3.1.38
- ffsR (QOG08942.1): FfsR
- ffsD (QOG08943.1): FfsD. predicted role: biosynthetic, additional; domains p450; EC 1.14.14.1
- ffsA (QOG08944.1): FfsA. predicted role: biosynthetic; domain order PKS_KS(Iterative-KS) - PKS_AT - PKS_DH - cMT - PKS_KR - PKS_PP - Condensation_LCL - AMP-binding - PP-binding - TD
- ffsH (QOG08945.1): FfsH. predicted role: transport
- ffsI (QOG08946.1): FfsI. predicted role: biosynthetic, additional; EC 1.1.-.-
- QOG08947.1: FfsE. predicted role: biosynthetic, additional; domains Abhydrolase_6; EC 3.4.-.-
- ffsF (QOG08948.1): FfsF
- ffsJ (QOG08949.1): FfsJ. predicted role: biosynthetic, additional
- ffs-Orf1 (QOG08950.1): hypothetical protein
- ffs-Orf2 (QOG08951.1): hypothetical protein

References: PMID 32913332